OptFlux repository model iBif452: Melibiose/Exchange
Organism: an organism that the file does not name
1 reaction.

Boundary reactions, boundary, both ways: Melibiose_C12H22O11.